ajugose biosynthesis II (galactinol-independent) (MetaCyc pathway; reactions matched in BKMS-react)

1. stachyose + stachyose = raffinose + verbascose
   enzyme:  (EC 2.4.1); galactinol-raffinose galactosyltransferase (EC 2.4.1.67)
   note: natural substrates
   ids: MetaCyc RXN-8286; BRENDA BS355118
2. raffinose = stachyose + sucrose
   enzyme:  (EC 2.4.1)
   note: natural substrates
   ids: MetaCyc RXN-8287
3. verbascose = ajugose + stachyose
   enzyme:  (EC 2.4.1)
   note: natural substrates
   ids: MetaCyc RXN-8285
Gene names in square brackets are Swiss-Prot proteins with that EC number.